Signalling family: NT signalling
Organism: Mus musculus
Source: CellChatDB v2

Ligand -> receptor pairs (+ joins subunits):
Bdnf -> Ntrk2 (secreted signaling; PMID 27908981)
Ngf -> Ntrk1 (secreted signaling; PMID 27908981)
Klk1b4 -> Ntrk1 (secreted signaling; PMID 27908981)
Ntf3 -> Ntrk1 (secreted signaling; PMID 27908981)
Ntf3 -> Ntrk2 (secreted signaling; PMID 27908981)
Ntf3 -> Ntrk3 (secreted signaling; PMID 27908981)
Ntf5 -> Ntrk2 (secreted signaling; PMID 27908981)
Bdnf -> Sort1 (secreted signaling)
Bdnf -> Ngfr (secreted signaling)
Ntf3 -> Ngfr (secreted signaling)
Ntf5 -> Ngfr (secreted signaling)

Co-stimulatory receptors: Ngfr
Ligand-side genes: Bdnf (Neurotrophic factor BDNF precursor form); Klk1b4 (Kallikrein 1-related peptidase-like b4); Ngf (Beta-nerve growth factor); Ntf3 (Neurotrophin-3); Ntf5
Receptor genes: Ngfr (Tumor necrosis factor receptor superfamily member 16); Ntrk1 (High affinity nerve growth factor receptor); Ntrk2 (BDNF/NT-3 growth factors receptor); Ntrk3 (NT-3 growth factor receptor); Sort1 (Sortilin)